Organism: Homo sapiens

Steps in order:

Step 1. AKR1B1 reduces Glc to D-sorbitol
NADPH + Glc + H+ -> D-sorbitol + NADP+
Takes place in: cytosol
Catalyst: AKR1B1, aldose reductase (NADPH) activity (EC 1.1.1.21)
Cytosolic AKR1B1 (aldose reductase) catalyzes the reaction of glucose (Glc) and NADPH + H+ to form D-sorbitol and NADP+. This reaction was first described by Hers (1960) in sheep seminal vesicles; the human enzyme was identified by Nishimura et al. (1990) and is a potential target for treatment of diabetic neuropathy (Oates, 2008). The active enzyme is a monomer (Ruiz et al. 2004) whose amino-terminal methionine residue has been removed (Jacquinod et al. 1993). Under physiological conditions, formation of D-sorbitol is strongly favored (Grimshaw 1992).
Where:
  Glc = D-glucopyranose
  D-sorbitol = D-glucitol
PMID: 15272156, 8281941, 2112546, 14401390, 1420136, 18220710
Next: step 2

Step 2. SORD oxidizes D-sorbitol to Fru
D-sorbitol + NAD -> NADH + H+ + keto-D-Fru
Takes place in: cytosol
Catalyst: SORD tetramer, L-iditol 2-dehydrogenase (NAD+) activity (EC 1.1.1.14)
Cytosolic SORD (sorbitol dehydrogenase) catalyzes the reaction of D-sorbitol and NAD+ to form fructose (Fru) and NADH + H+. This reaction was first described by Hers (1960) in sheep seminal vesicles; the human enzyme was identified by O'Brien et al. (1983). The active enzyme is a tetramer with four associated Zn2+ ions (Pauly et al. 2003) whose amino-terminal methionine residue has been removed (Karlsson et al. 1989).
Where:
  keto-D-Fru = keto-D-fructose
  SORD tetramer = complex of 4 SORD:Zn2+
  SORD:Zn2+ = complex of SORD, Zn2+
PMID: 6870831, 12962626, 2691249, 14401391
Leads on, in another pathway, to: KHK dimer phosphorylates Fru to Fru 1-P

Participating genes (2): AKR1B1, SORD

These steps make up the pathway: Fructose biosynthesis
Reactome R-HSA-5652227; GO: fructose biosynthetic process (GO:0046370)

Parent pathway: Fructose metabolism

The conversion of glucose to fructose via sorbitol was demonstrated by Hers (1960) in the seminal vesicles of sheep, has since been demonstrated as well in human epidydimal tissue (Frenette et al. 2006), and appears to be the physiological source of the abundant fructose found in seminal fluid. The enzymes of the pathway are likewise abundant in the eye lens and in neurons, where their physiological role is less clear but where they appear to play a central role in diabetic tissue damage (Oates 2008).
PMID: 16278369, 14401391, 18220710